BORG (Binder of Rho GTPases)
Signalling relations curated in SPIKE. Organism: Homo sapiens.

- Family with members: CDC42EP4, CDC42EP1, CDC42EP2, CDC42EP3, CDC42EP5